# CNGB3
Class: voltage-gated ion channel
Family: Cyclic nucleotide-regulated channels (CNG)
Genes: human CNGB3; mouse Cngb3; rat Cngb3

Ligands:
- L-(cis)-diltiazem (channel blocker, antagonist; pIC50 5.5; mouse; Channel blocker when CNGB3 coexpressed with CNGA3; PMID 10662822)